Organism: Aquarana catesbeiana (American bullfrog) (Rana catesbeiana)

Sub-pathway: allantoate from (S)-allantoin
Step 1 of 1: Allantoinase, mitochondrial, gene ALN, UniProt P40757, EC 3.5.2.5
  (S)-allantoin + H2O = allantoate + H(+) [RHEA:17029]
  Cofactors: Zn(2+)
  Location: Mitochondrion

Pathway: (S)-allantoin degradation (nitrogen metabolism) in Aquarana catesbeiana (American bullfrog) (Rana catesbeiana).
